Organism: Mus musculus
Source: CORUM 5.0

Subunits:
- Bak1
- Bax
- Ern1

Complex: Bak1-Bax-Ern1 complex